References for The Bactericidal Permeability Increasing Protein (BPIP) Family (TC 1.C.40)
============================================================

Alva, V. and A.N. Lupas. (2016). The TULIP superfamily of eukaryotic lipid-binding proteins as a mediator of lipid sensing and transport. Biochim. Biophys. Acta. [Epub: Ahead of Print]
Beamer, L.J., S.F. Carroll and D. Eisenberg (1997). Crystal structure of human BPI and two bound phospholipids at 2.4Å resolution. Science 276: 1861-1864.
Brejning, J., S. Nørgaard, L. Schøler, T.H. Morthorst, H. Jakobsen, G.J. Lithgow, L.T. Jensen, and A. Olsen. (2014). Loss of NDG-4 extends lifespan and stress resistance in Caenorhabditis elegans. Aging Cell 13: 156-164.
Choy, R.K. and J.H. Thomas. (1999). Fluoxetine-resistant mutants in C. elegans define a novel family of transmembrane proteins. Mol. Cell 4: 143-152.
Drayna, D., A.S. Jarnagin, J. McLean, W. Henzel, W. Kohr, C. Fielding, and R. Lawn. (1987). Cloning and sequencing of human cholesteryl ester transfer protein cDNA. Nature 327: 632-634.
Morton, R.E. and L. Izem. (2014). Cholesteryl ester transfer proteins from different species do not have equivalent activities. J Lipid Res 55: 258-265.
Qiu, X., A. Mistry, M.J. Ammirati, B.A. Chrunyk, R.W. Clark, Y. Cong, J.S. Culp, D.E. Danley, T.B. Freeman, K.F. Geoghegan, M.C. Griffor, S.J. Hawrylik, C.M. Hayward, P. Hensley, L.R. Hoth, G.A. Karam, M.E. Lira, D.B. Lloyd, K.M. McGrath, K.J. Stutzman-Engwall, A.K. Subashi, T.A. Subashi, J.F. Thompson, I.K. Wang, H. Zhao, and A.P. Seddon. (2007). Crystal structure of cholesteryl ester transfer protein reveals a long tunnel and four bound lipid molecules. Nat Struct Mol Biol 14: 106-113.
Zhang, Y., H. Wang, E. Kage-Nakadai, S. Mitani, and X. Wang. (2012). C. elegans secreted lipid-binding protein NRF-5 mediates PS appearance on phagocytes for cell corpse engulfment. Curr. Biol. 22: 1276-1284.